Organism: Helianthus tuberosus (Jerusalem artichoke) (Helianthus tomentosus)

Sub-pathway: trans-4-coumarate from trans-cinnamate
Step 1 of 1: Trans-cinnamate 4-monooxygenase, gene CYP73A1, UniProt Q04468, EC 1.14.14.91
  (E)-cinnamate + reduced [NADPH--hemoprotein reductase] + O2 => (E)-4-coumarate + oxidized [NADPH--hemoprotein reductase] + H2O + H(+) [RHEA:10608] PMID:8026495, PMID:9398253
  Cofactors: heme
  Regulation: Inactivated by piperonylic acid.
  Location: Membrane; Single-pass membrane protein
  Evidence for the pathway: curator inference

Pathway: trans-4-coumarate biosynthesis (phenylpropanoid metabolism) in Helianthus tuberosus (Jerusalem artichoke) (Helianthus tomentosus).
